GAB2: innate immunity interactions
Curated in InnateDB. Organism: Homo sapiens.

ERBB2 interacts with GAB2 (physical association). coimmunoprecipitation, kidney cell line, PMID 11782427
GAB2 interacts with GRB2 (physical association). pull down, PMID 10913131; coimmunoprecipitation, epithelial cell, breast adenocarcinoma cell line, PMID 11782427; coimmunoprecipitation, lymphocyte, acute lymphoblastic leukemia cell line, PMID 11027663; affinity chromatography technology, PMID 11782427; affinity chromatography technology, PMID 15143164; affinity chromatography technology, PMID 10391903; affinity chromatography technology, PMID 19380743; affinity chromatography technology, PMID 21706016
GAB2 physically interacts with GRB2 (physical interaction). x-ray crystallography, PMID 19523899; two hybrid, PMID 20936779; pull down, PMID 10391903; peptide array, PMID 19523899; isothermal titration calorimetry, PMID 19523899
PTPN11 interacts with GAB2 (physical association). coimmunoprecipitation, epithelial cell, breast adenocarcinoma cell line, PMID 11782427; coimmunoprecipitation, lymphocyte, acute lymphoblastic leukemia cell line, PMID 11027663; affinity chromatography technology, PMID 10871282; anti tag coimmunoprecipitation, epithelial cell, embryonic kidney cell line, PMID 21636860; affinity chromatography technology, PMID 11782427; affinity chromatography technology, PMID 11334882; affinity chromatography technology, PMID 10391903; affinity chromatography technology, PMID 12135708; affinity chromatography technology, PMID 14982882; affinity chromatography technology, PMID 15356145
Phosphorylation of GAB2 by AKT1 (phosphorylation reaction; AKT1 as enzyme, GAB2 as enzyme target). in-gel kinase assay, PMID 11782427